Dimethylallyl diphosphate biosynthesis in Mycobacterium tuberculosis (strain ATCC 25618 / H37Rv)

Class: Isoprenoid biosynthesis

Sub-pathway: dimethylallyl diphosphate from (2E)-4-hydroxy-3-methylbutenyl diphosphate
Step 1 of 1: 4-hydroxy-3-methylbut-2-enyl diphosphate reductase 1, gene ispH1 (Rv3382c), UniProt P9WKF9, EC 1.17.7.4
  isopentenyl diphosphate + 2 oxidized [2Fe-2S]-[ferredoxin] + H2O = (2E)-4-hydroxy-3-methylbut-2-enyl diphosphate + 2 reduced [2Fe-2S]-[ferredoxin] + 2 H(+) [RHEA:24488] PMID:23091471
  dimethylallyl diphosphate + 2 oxidized [2Fe-2S]-[ferredoxin] + H2O = (2E)-4-hydroxy-3-methylbut-2-enyl diphosphate + 2 reduced [2Fe-2S]-[ferredoxin] + 2 H(+) [RHEA:24825] PMID:23091471
  Cofactors: [4Fe-4S] cluster
  Evidence for the pathway: by sequence model
Step 1 of 1: 4-hydroxy-3-methylbut-2-enyl diphosphate reductase 2, gene ispH2 (Rv1110), UniProt P9WKG1, EC 1.17.7.4
  isopentenyl diphosphate + 2 oxidized [2Fe-2S]-[ferredoxin] + H2O = (2E)-4-hydroxy-3-methylbut-2-enyl diphosphate + 2 reduced [2Fe-2S]-[ferredoxin] + 2 H(+) [RHEA:24488] PMID:23091471
  dimethylallyl diphosphate + 2 oxidized [2Fe-2S]-[ferredoxin] + H2O = (2E)-4-hydroxy-3-methylbut-2-enyl diphosphate + 2 reduced [2Fe-2S]-[ferredoxin] + 2 H(+) [RHEA:24825] PMID:23091471
  Cofactors: [4Fe-4S] cluster
  Evidence for the pathway: by sequence model

Sub-pathway: dimethylallyl diphosphate from isopentenyl diphosphate
Step 1 of 1: Isopentenyl-diphosphate Delta-isomerase, gene idi (Rv1745c), UniProt P9WKK5, EC 5.3.3.2
  isopentenyl diphosphate = dimethylallyl diphosphate [RHEA:23284]
  Cofactors: Mg(2+), Mn(2+)
  Location: Cytoplasm
  Function: Catalyzes the 1,3-allylic rearrangement of the homoallylic substrate isopentenyl (IPP) to its highly electrophilic allylic isomer, dimethylallyl diphosphate (DMAPP).
  Evidence for the pathway: by sequence model
